One subsystem of iCstr1115FB23 (BioModels MODEL2304270002), a genome-scale metabolic model of Corynebacterium striatum: 5 reactions and 5 genes.

reaction | equation | compartment | EC | gene rule | PMID
Galactokinase | ATP + D-Galactose ⇌ ADP + Alpha-D-Galactose 1-phosphate + H+ | default | 2.7.1.6 | galK [I6I72_03865] | -
Galactose 1 phosphate uridylyltransferase | Alpha-D-Galactose 1-phosphate + H+ + UTP ⇌ Diphosphate + UDPgalactose | default | 2.7.7.10, 2.7.7.64 | I6I72_RS12275 [I6I72_12275] or galT [I6I72_03870] | -
UDPglucose 4-epimerase | UDPglucose ⇌ UDPgalactose | default | 5.1.3.2 | galE [I6I72_12640] | -
UDPglucose--hexose-1-phosphate uridylyltransferase | Alpha-D-Galactose 1-phosphate + UDPglucose ⇌ D-Glucose 1-phosphate + UDPgalactose | default | 2.7.7.12 | galT [I6I72_03870] | -
UTP-glucose-1-phosphate uridylyltransferase (irreversible) | D-Glucose 1-phosphate + H+ + UTP → Diphosphate + UDPglucose | default | 2.7.7.64, 2.7.7.9 | I6I72_RS02635 [I6I72_02635] | -

Genes: galK, I6I72_RS12275, galT, I6I72_RS02635, galE

Subsystem: Galactose metabolism